Enzyme: dual-specificity kinase
EC 2.7.12.1
Class: Transferases > Transferring phosphorus-containing groups > Dual-specificity kinases (those acting on Ser/Thr and Tyr residues)
Systematic name: ATP:protein phosphotransferase (Ser/Thr- and Tyr-phosphorylating)
Also called: ADK1; Arabidopsis dual specificity kinase 1; CLK1; dDYRK2; Mps1p

## Reaction
* ATP + a protein = ADP + a phosphoprotein

## Reactions in KEGG
* ATP + Protein tyrosine <=> ADP + Protein tyrosine phosphate (R02584)
* ATP + Protein <=> ADP + Phosphoprotein (R00162)

## Substrates
* ATP; protein

## Products
* ADP; phosphoprotein

## Comment
* This family of enzymes can phosphorylate both Ser/Thr and Tyr residues.

## Orthologs
* dual-specificity kinase (K08287): budding yeast KNS1; Arabidopsis FC1, FC2, AME3
* dual serine/threonine and tyrosine protein kinase (DSTYK, RIPK5, K16288): human DSTYK
* dual specificity tyrosine-phosphorylation-regulated kinase 1 (DYRK1, K08825): human DYRK1A, DYRK1B
* dual specificity protein kinase CLK1/4 (CLK1_4, K23561): human CLK1, CLK4
* testis-specific kinase 2 (TESK2, K08842): human TESK2
* dual specificity protein kinase CLK2/3 (CLK2_3, K08823): human CLK2, CLK3
* dual specificity tyrosine-phosphorylation-regulated kinase 2/3/4 (DYRK2_3_4, K18669): human DYRK3, DYRK2, DYRK4
* testis-specific kinase 1 (TESK1, K08841): human TESK1
* serine/threonine-protein kinase TTK/MPS1 (TTK, MPS1, K08866): human TTK; budding yeast MPS1; Arabidopsis PPK1
* dual specificity protein kinase YAK1 (YAK1, K18670): budding yeast YAK1; Arabidopsis YAK1

## History
* EC 2.7.12.1 created 2005 (EC 2.7.1.37 part-incorporated 2005)

## References
* Ali N et al. Cloning and biochemical characterization of a plant protein kinase that phosphorylates serine, threonine, and tyrosine. J Biol Chem 269:31626-9 (1994) PMID:7527390
* Lauze E et al. Yeast spindle pole body duplication gene MPS1 encodes an essential dual specificity protein kinase. EMBO J 14:1655-63 (1995) PMID:7737118
* Menegay HJ et al. Biochemical characterization and localization of the dual specificity kinase CLK1. J Cell Sci 113 ( Pt 18):3241-53 (2000) PMID:10954422
* Lochhead PA et al. dDYRK2: a novel dual-specificity tyrosine-phosphorylation-regulated kinase in Drosophila. Biochem J 374:381-91 (2003) PMID:12786602
